Enzyme: endopeptidase La
EC 3.4.21.53
Class: Hydrolases > Acting on peptide bonds (peptidases) > Serine endopeptidases
Also called: ATP-dependent serine proteinase; lon proteinase; protease La; proteinase La; ATP-dependent lon proteinase; ATP-dependent protease La; Escherichia coli proteinase La; Escherichia coli serine proteinase La; gene lon protease; gene lon proteins; PIM1 protease; PIM1 proteinase; serine protease La

Reaction:
  Hydrolysis of proteins in presence of ATP

Comment:
  Product of the lon gene in Escherichia coli. ATP hydrolysis is linked with peptide bond hydrolysis; vanadate inhibits both reactions. Type example of peptidase family S16. A similar enzyme occurs in animal mitochondria

Orthologs:
  ATP-dependent Lon protease (lonB, K04076)
  ATP-dependent Lon protease (LONP1, PRSS15, K08675): human LONP1; budding yeast PIM1; Arabidopsis LON3, LON4, LON1
  ATP-dependent Lon protease (lon, K01338): human LONP2; Arabidopsis LON2; E. coli lon

History:
  EC 3.4.21.53 created 1986

References:
  Desautels M and Goldberg AL. Demonstration of an ATP-dependent, vanadate-sensitive endoprotease in the matrix of rat liver mitochondria. J Biol Chem 257:11673-9 (1982) PMID:6749845
  Larimore FS et al. Studies of the ATP-dependent proteolytic enzyme, protease La, from Escherichia coli. J Biol Chem 257:4187-95 (1982) PMID:7040380
  Chin DT et al. Sequence of the lon gene in Escherichia coli. A heat-shock gene which encodes the ATP-dependent protease La. J Biol Chem 263:11718-28 (1988) PMID:3042779
